4EHP-GIGYF1 co-translational mRNA decay complex, ZNF598 variant
Organism: Homo sapiens
Complex Portal accession: CPX-2336
Also called: 4EHP-GYF1 cap-binding complex

Triggers the co-translational decay of damaged or improperly processed mRNAs and induce decay of mRNAs with disturbed elongation. The E3 ubiquitin ligase ZNF598 acts to recruit 4EHP-GIGYF1 to bind the the mRNA molecules.

Gene Ontology: pre-mRNA catabolic process (GO:1990261); mRNA binding (GO:0003729)

Components:
1. EIF4E2 (Eukaryotic translation initiation factor 4E type 2, UniProt O60573)
2. GIGYF1 (GRB10-interacting GYF protein 1, UniProt O75420)
3. ZNF598 (E3 ubiquitin-protein ligase ZNF598, UniProt Q86UK7)

PDB structures: 5nvk
hu.MAP: huMAP3_02050.1
Evidence: biological system reconstruction evidence based on inference from background scientific knowledge used in manual assertion (ECO:0005547)
References: PMID 33053355, PMID 28698298